Pathway figure: KEGG pathway (A) PCBP2 in the ferroptosis pathway; (B) Pfn1 in the regulation of actin cytoskeleton pathway
Paper: Proteomic analysis of plasma extracellular vesicles for predicting acute kidney injury following laparoscopic radical nephrectomy. Jiaxin Li, et al. Sci Rep. 2026;16(NA). PMC13022004, F6

Caption: KEGG pathway (A) PCBP2 in the ferroptosis pathway; (B) Pfn1 in the regulation of actin cytoskeleton pathway. KEGG pathway maps are copyrighted by Kanehisa Laboratories (https://www.kegg.jp/kegg/kegg1.html)
